Relations of Homo sapiens ST3GAL2 in Comparative Toxicogenomics Database, through Pathway Commons

ST3GAL2 is affected by 17beta-estradiol [PMID 19429434]; Arsenic [PMID 25304211]; Arsenic Trioxide [PMID 20458559, 29095437]; N(alpha)-methyl-L-tryptophan [PMID 31054353]; aflatoxin B1 [PMID 30157460]; all-trans-retinoic acid [PMID 33167477]; benzo[a]pyrene [PMID 27901495]; bisphenol A [PMID 36232920]; cannabidiol [PMID 33244087]; copper(II) sulfate [PMID 19549813]; diazinon [PMID 22964155]; dicrotophos [PMID 28302478]; doxorubicin [PMID 29803840]; methyl methanesulfonate [PMID 23649840]; raloxifene hydrochloride [PMID 19429434]; sunitinib [PMID 31533062]; tamoxifen [PMID 19429434]; valproic acid [PMID 25979313].